Text mining of the figure suggests these Homo sapiens genes: SMAD4, SMAD2, SMAD7, SMAD3, SMAD1, SMAD5, SMAD6, TGFBR2, E2F4, STAT3

Caption: Schematic overview of transforming growth factor (TGF)-β signaling pathways. A: Canonical (Smad-dependent) pathway: TGF-β ligands are secreted in a latent, inactive form. On activation, they bind to the transmembrane type II receptor (TGFBR2), inducing its autophosphorylation and recruitment of the type I receptor kinase (ALK5). The resulting ligand-receptor complex phosphorylates receptor-regulated Smads (Smad2/3 or Smad1/5/8), which form hetero-oligomers with the common mediator Smad4. These complexes translocate to the nucleus and, with cofactors (eg, c-Fos, c-Jun, E2F4, and STAT3), regulate target gene transcription. Inhibitory Smads (Smad6/7), themselves transcriptional targets of Smad signaling, provide negative feedback. B: Noncanonical (Smad-independent) pathways: TGF-β receptors also activate alternative signaling cascades, including RAS–Raf-1 proto-oncogene, serine/threonine kinase (RAF)–mitogen-activated protein kinase kinase (MEK)–extracellular signal-regulated kinase (ERK), c-Jun N-terminal protein kinase (JNK)/p38 mitogen-activated protein kinase, phosphatidylinositol 3-kinase (PI3K)–AKT–mammalian target of rapamycin (mTOR), Rho GTPases, and NF-κB, modulating TGF-β signaling and diverse cellular responses. The figure was generated in BioRender.com (Toronto, ON, Canada). EMT, epithelial-to-mesenchymal transition; TF, transcription factor
Paper: Transforming Growth Factor-β Signaling in Alcohol-Associated Liver Disease. Huihui Zou, et al. Am J Pathol. 2026 Jan;196(1). PMC12799416, F1
Pathway figure: Transforming growth factor (TGF)B signaling pathways
